Equation: 1,6-didemethyltoxoflavin + S-adenosyl-L-methionine = reumycin + S-adenosyl-L-homocysteine + H(+)
Participants:
- 1,6-didemethyltoxoflavin: CHEBI:141050; formula C5H3N5O2, charge 0; SMILES O=c1[nH]c(=O)c2ncnnc2[nH]1
- S-adenosyl-L-methionine [S-adenosyl-L-methionine zwitterion]: CHEBI:59789; formula C15H23N6O5S, charge 1; SMILES C[S+](CC[C@H]([NH3+])C(=O)[O-])C[C@H]1O[C@@H](n2cnc3c(N)ncnc32)[C@H](O)[C@@H]1O
- reumycin: CHEBI:121196; formula C6H5N5O2, charge 0; SMILES Cn1c(=O)[nH]c2nncnc2c1=O
- S-adenosyl-L-homocysteine [S-adenosyl-L-homocysteine zwitterion]: CHEBI:57856; formula C14H20N6O5S, charge 0; SMILES Nc1ncnc2c1ncn2[C@@H]1O[C@H](CSCC[C@H]([NH3+])C(=O)[O-])[C@@H](O)[C@H]1O
- H(+) [hydron]: CHEBI:15378; formula H, charge 1; SMILES [H+]
Reaction SMILES (left to right): O=C1NC(=O)C2=NC=NN=C2N1.C[S+](CC[C@H]([NH3+])C(=O)[O-])C[C@H]1O[C@@H](N2C=NC3=C2N=CN=C3N)[C@H](O)[C@@H]1O>>CN1C(=O)NC2=C(N=CN=N2)C1=O.NC1=NC=NC2=C1N=CN2[C@@H]1O[C@H](CSCC[C@H]([NH3+])C(=O)[O-])[C@@H](O)[C@H]1O.[H+]
Status: approved, chemically balanced.

Literature: PMID:27070241

Enzyme classification: EC 2.1.1.349, toxoflavin synthase
Cross-references: MetaCyc RXN-19530; KEGG R12157
Rhea entry RHEA:56848.
